Reaction: NADP+ + 7alpha-Hydroxycholesterol <-> H+ + NADPH + 7alpha-Hydroxycholest-4-en-3-one (SABIO-RK)